Pathway figure: Total synthesis of MG 50-3-1 (3) based on a newly developed convergent synthesis (pathway B)
Paper: Convergent Synthesis of the Potent P2Y Receptor Antagonist MG 50-3-1 Based on a Regioselective Ullmann Coupling Reaction. Younis Baqi, et al. Molecules. 2012 Mar;17(3):2599-2615. PMC6268193, SF2
